Basal body;Plasma membrane
Organism: Homo sapiens
Source: HPA subcellular, additional location

Members (4):
DLG1, GLI1, LRAT, MICAL1